fenpyroximate
organism not stated, Comparative Toxicogenomics Database, MeSH C415144

Fenpyroximate affects the expression of:
- PLAUR, SERPINE1 (PMID 21788198)

Fenpyroximate results in decreased activity of protein:
- ACHE (PMID 21251949)

Fenpyroximate results in decreased expression of:
- CCL2 (PMID 21788198)
